A biosynthetic gene cluster
Organism: Macrophomina phaseolina MS6 (NCBI taxon 1126212)
Biosynthetic class: NRPS, Type I (release by reductive release (Dieckmann cyclization) [doi:10.1021/acs.jafc.1c05304]); PKS, Type I (ketide length 5)
Locus: AHHD01000324, positions 84148-99139. Evidence linking the locus to the compound: Heterologous expression [doi:10.1021/acs.jafc.1c05304]
Annotation: completeness complete, quality high, entry pending.

Genes, in cluster order
MPH_07619 (EKG15173.1; 3988 aa, - strand): Beta-ketoacyl synthase. predicted role: biosynthetic; domain order PKS_KS(Iterative-KS) - PKS_AT - PKS_DH - cMT - PKS_KR - PKS_PP - Condensation_LCL - AMP-binding - PP-binding - TD
MPH_07620 (EKG15174.1; 354 aa, - strand): hypothetical protein. predicted role: biosynthetic, additional; domain order PKS_ER
MPH_07621 (EKG15175.1; 191 aa, + strand): Cytochrome P450

References: doi:10.1021/acs.jafc.1c05304

This cluster makes Macrollin A, Macrollin B, Macrollin C, Macrollin D (MIBiG BGC0003017).

Compounds
Macrollin A: C21H29NO3, 343.2147 Da; SMILES CCCCC(C)CC(C)C(O)=C1C(=O)NC(CC2=CC=CC=C2)C1=O; bioactivity: antibacterial at 32.0 µg/mL; structure evidence: NMR [doi:10.1021/acs.jafc.1c05304]; database ids npatlas:NPA033787
Macrollin B: C21H29NO4, 359.2097 Da; SMILES CCCCC(C)CC(C)C(O)=C1C(=O)NC(CC2=CC=C(O)C=C2)C1=O; bioactivity: antibacterial at 32.0 µg/mL; structure evidence: NMR [doi:10.1021/acs.jafc.1c05304]; database ids npatlas:NPA033788
Macrollin C: C21H29NO4, 359.2097 Da; SMILES CCCCC(C)CC(C)C(O)=C1C(=O)NC(C(O)C2=CC=CC=C2)C1=O; bioactivity: cytotoxic at 8.0 µg/mL; structure evidence: NMR [doi:10.1021/acs.jafc.1c05304]; database ids npatlas:NPA033789
Macrollin D: C21H29NO5, 375.2046 Da; SMILES CCCCC(C)CC(C)C(O)=C1C(=O)NC(C(O)C2=CC=C(O)C=C2)C1=O; bioactivity: cytotoxic at 2.0 µg/mL; structure evidence: NMR [doi:10.1021/acs.jafc.1c05304]; database ids npatlas:NPA033790